EC 2.5.1.38: isonocardicin synthase

Class: Transferases (EC 2.-.-.-) > Transferring alkyl or aryl groups, other than methyl groups (EC 2.5.-.-) > Transferring alkyl or aryl groups, other than methyl groups (EC 2.5.1.-)
Reaction catalysed:
- nocardicin G + S-adenosyl-L-methionine = isonocardicin C + S-methyl-5'-thioadenosine + H(+)
Rhea reactions: nocardicin E + S-adenosyl-L-methionine = isonocardicin A + S-methyl-5'-thioadenosine + H(+) (RHEA:19845); nocardicin G + S-adenosyl-L-methionine = isonocardicin C + S-methyl-5'-thioadenosine + H(+) (RHEA:49708)
Comments:
- The enzyme, characterized from the bacterium Nocardia uniformis, is involved in the biosynthesis of the beta-lactam antibiotic nocardicin A.
- The enzyme can act on nocardicin E, F, and G, producing isonocardicin A, B, and C, respectively.
- However, the in vivo substrate is believed to be nocardicin G.
Pathways recorded on its proteins:
- Antibiotic biosynthesis (1)

Swiss-Prot proteins (1 in 1 organisms):
- Nocardia uniformis subsp. tsuyamanensis: nat (Q9RAH6)
